# C1y-C8y:*-*:C1a+C1y+C8y-C1a+C8y+C8y; C1y-C8y:*-*:C1b+C1y+C8y-C1b+C8y+C8y
KEGG reaction class RC01008 (atom-type changes at the reaction centre, the different atoms and the matched atoms)

## Substrate-product pairs
  Chlorophyllide / 3-Vinylbacteriochlorophyllide a
  Chlorophyllide / Protochlorophyllide
  Divinylprotochlorophyllide / Divinyl chlorophyllide a
  3-Hydroxyethylbacteriochlorophyllide a / 3-Hydroxyethylchlorophyllide a

## Reactions
  Chlorophyllide + 2 Reduced ferredoxin + ATP + H2O + 2 H+ <=> 3-Vinylbacteriochlorophyllide a + 2 Oxidized ferredoxin + ADP + Orthophosphate (R09053)
  Chlorophyllide + Oxidized ferredoxin + 2 ADP + 2 Orthophosphate <=> Protochlorophyllide + Reduced ferredoxin + 2 ATP + 2 H2O (R06282)
  Divinyl chlorophyllide a + NADP+ <=> Divinylprotochlorophyllide + NADPH + H+ (R06286)
  3-Hydroxyethylchlorophyllide a + 2 Reduced ferredoxin + ATP + H2O + 2 H+ <=> 3-Hydroxyethylbacteriochlorophyllide a + 2 Oxidized ferredoxin + ADP + Orthophosphate (R09060)
  Chlorophyllide + NADP+ <=> Protochlorophyllide + NADPH + H+ (R03845)

## Pathways
  Porphyrin metabolism (rn00860)
  Metabolic pathways (rn01100)
  Biosynthesis of secondary metabolites (rn01110)

## Orthologs
  protochlorophyllide reductase [EC:1.3.1.33] (K00218)
  light-independent protochlorophyllide reductase subunit L [EC:1.3.7.7] (K04037)
  light-independent protochlorophyllide reductase subunit N [EC:1.3.7.7] (K04038)
  light-independent protochlorophyllide reductase subunit B [EC:1.3.7.7] (K04039)
  3,8-divinyl chlorophyllide a/chlorophyllide a reductase subunit X [EC:1.3.7.14 1.3.7.15] (K11333)
  3,8-divinyl chlorophyllide a/chlorophyllide a reductase subunit Y [EC:1.3.7.14 1.3.7.15] (K11334)
  3,8-divinyl chlorophyllide a/chlorophyllide a reductase subunit Z [EC:1.3.7.14 1.3.7.15] (K11335)
